NDUFAF2
Organism: Homo sapiens
Identifier: Q8N183
Protein name: NADH dehydrogenase [ubiquinone] 1 alpha subcomplex assembly factor 2

Regulation collected from pathway and interaction resources:
MYC (Myc proto-oncogene protein) activates NDUFAF2 [ACSN, Wang; PMID 15774466]
Signalling regulators without a cited paper, each activates NDUFAF2: MAX [Wang]
AR (Androgen receptor) regulates transcription of NDUFAF2 [HTRIdb; PMID 20610535]

Intercellular roles and location: intracellular